ModelSEED model template for Gram-positive bacteria, version 7. Each reaction is followed by the functional roles that bring it into a model.

H2O + Glycerophosphocholine => H+ + Glycerol-3-phosphate + Choline (rxn00758; conditional)
  requires: Glycerophosphoryl diester phosphodiesterase (EC 3.1.4.46) OR Glycerophosphoryl diester phosphodiesterase, periplasmic (EC 3.1.4.46)
NAD + Glycerol-3-phosphate <=> NADH + H+ + Glycerone-phosphate (rxn00611; conditional)
  requires: Glycerol-3-phosphate dehydrogenase [NAD(P)+] (EC 1.1.1.94) OR glycerol-3-phosphate dehydrogenase (NAD+) (EC 1.1.1.8)
FAD + H+ + Glycerol-3-phosphate <=> Glycerone-phosphate + FADH2 (rxn00616; conditional)
  requires: Anaerobic glycerol-3-phosphate dehydrogenase subunit B (EC 1.1.5.3) OR Aerobic glycerol-3-phosphate dehydrogenase (EC 1.1.5.3) OR Anaerobic glycerol-3-phosphate dehydrogenase subunit A (EC 1.1.5.3)
NADP + Glycerol-3-phosphate <=> NADPH + H+ + Glycerone-phosphate (rxn00612; conditional)
  requires: Glycerol-3-phosphate dehydrogenase [NAD(P)+] (EC 1.1.1.94)
Glycerone-phosphate + Acyl-CoA => CoA + Acylglycerone phosphate (rxn05919; conditional)
H2O + Glycerophosphoethanolamine => H+ + Glycerol-3-phosphate + Aminoethanol (rxn01073; conditional)
  requires: Glycerophosphoryl diester phosphodiesterase (EC 3.1.4.46) OR Glycerophosphoryl diester phosphodiesterase, periplasmic (EC 3.1.4.46)
Aminoethanol => NH3 + Acetaldehyde (rxn00539; conditional)
  requires: (Ethanolamine ammonia-lyase heavy chain (EC 4.3.1.7) AND Ethanolamine ammonia-lyase light chain (EC 4.3.1.7)) OR Ethanolamine utilization protein EutA
Acetaldehyde + Aminoethanol <=> Diethanolamine (rxn03682; conditional)
Trolamine <=> Acetaldehyde + Diethanolamine (rxn03683; conditional)
S-Adenosyl-L-methionine + Phosphatidyl-N-methylethanolamine <=> S-Adenosyl-homocysteine + Phosphatidyl-N-dimethylethanolamine (rxn06376; conditional)
2 Phosphatidylglycerol <=> Glycerol + Cardiolipin (rxn07267; conditional)
NAD + DL-Glyceryl 1-phosphate <=> NADH + 2 H+ + Glycerone-phosphate (rxn15545; conditional)
  requires: Glycerol-1-phosphate dehydrogenase [NAD(P)] (EC 1.1.1.261)
H2O + Phosphoethanolamine => Phosphate + NH3 + Acetaldehyde (rxn00538; conditional)
O2 + Glycerol-3-phosphate => H2O2 + Glycerone-phosphate (rxn00614; conditional)
  requires: Alpha-glycerophosphate oxidase (EC 1.1.3.21)
H2O + CDPglycerol <=> CMP + 2 H+ + Glycerol-3-phosphate (rxn00620; conditional)
CTP + Glycerol-3-phosphate => PPi + CDPglycerol (rxn00621; conditional)
  requires: Glycerol-3-phosphate cytidylyltransferase (EC 2.7.7.39)
ATP + Choline => ADP + H+ + Phosphocholine (rxn00751; conditional)
CTP + Phosphocholine => PPi + CDPcholine (rxn01380; conditional)
Acetyl-CoA + Choline => CoA + Acetylcholine (rxn00753; conditional)
H2O + Acetylcholine <=> Acetate + H+ + Choline (rxn00754; conditional)
H2O + Phosphocholine => Phosphate + Choline (rxn04684; conditional)
ATP + Aminoethanol => ADP + H+ + Phosphoethanolamine (rxn01071; conditional)
S-Adenosyl-L-methionine + Phosphoethanolamine <=> S-Adenosyl-homocysteine + H+ + N-Methylethanolamine phosphate (rxn01478; conditional)
S-Adenosyl-L-methionine + N-Methylethanolamine phosphate <=> S-Adenosyl-homocysteine + H+ + Phosphodimethylethanolamine (rxn04681; conditional)
CTP + Phosphoethanolamine => PPi + CDPethanolamine (rxn01479; conditional)
L-Serine + CDPethanolamine <=> CMP + H+ + Serine phosphoethanolamine (rxn01865; conditional)
H2O + Serine phosphoethanolamine <=> L-Serine + H+ + Phosphoethanolamine (rxn02026; conditional)
H2O + Phosphoethanolamine => Phosphate + Aminoethanol (rxn04683; conditional)
Geranylgeranyl diphosphate + sn-3-O-(Geranylgeranyl)glycerol 1-phosphate => PPi + H+ + 2,3-Bis-O-(geranylgeranyl)glycerol 1-phosphate (rxn03114; conditional)
S-Adenosyl-L-methionine + Phosphodimethylethanolamine <=> S-Adenosyl-homocysteine + H+ + Phosphocholine (rxn04682; conditional)
H+ + Glycerol-3-phosphate + Acyl-CoA => CoA + 1-Acyl-sn-glycerol 3-phosphate (rxn05901; conditional)
NADP + 1-Acyl-sn-glycerol 3-phosphate <=> NADPH + 2 H+ + Acylglycerone phosphate (rxn06233; conditional)
Glycerol-3-phosphate + Acyl-CoA => CoA + 2-Acyl-sn-glycerol 3-phosphate (rxn07173; conditional)
Glycerol-3-phosphate + Geranylgeranyl diphosphate => PPi + sn-3-O-(Geranylgeranyl)glycerol 1-phosphate (rxn11998; conditional)
L-Serine + CDP-2,3-bis-O-(geranylgeranyl)-sn-glycerol => CMP + H+ + archaetidylserine (rxn25971; conditional)
  requires: Archaetidylserine synthase (EC 2.7.8.38)

These steps belong to the pathway Glycerophospholipid metabolism.